7-beta-D-apiofuranosyl-(1->6)-beta-D-glucopyranosyloxy) isoflavonoid (cpd25787) in ModelSEED biochemistry

formula C30H36O16, charge 0, mass 654.0; SMILES COc1cc(OC)c(-c2coc3cc(O[C@@H]4O[C@@H](CO[C@@H]5OC[C@](O)(CO)[C@H]5O)[C@@H](O)[C@H](O)[C@H]4O)c(OC)cc3c2=O)cc1OC; InChIKey OBZQFWQGMXWKEI-FNVGUSKRSA-N

Synonyms: 7-hydroxy-2',4',5',6-tetramethoxy-7-O-beta-D-apiofuranosyl-(1->6)-beta-D-glucopyranoside; dalnigrein 7-O-beta-D-apiofuranosyl-(1-6)-beta-D-glucopyranoside; dalnigrein glycoside

MetaCyc CPD-9695

Formed in:
- unknown isoflavone <=> 7-beta-D-apiofuranosyl-(1->6)-beta-D-glucopyranosyloxy) isoflavonoid (rxn25410)
Consumed in:
- H2O + 7-beta-D-apiofuranosyl-(1->6)-beta-D-glucopyranosyloxy) isoflavonoid <=> H+ + beta-D-apiofuranosyl-(1->6)-D-glucose + dalnigrein (rxn17939, EC 3.2.1.-, 3.2.1.161)
- H2O + 7-beta-D-apiofuranosyl-(1->6)-beta-D-glucopyranosyloxy) isoflavonoid <=> 7-hydroxyisoflavones + beta-D-apiofuranosyl-(1->6)-D-glucose (rxn25401, EC 3.2.1.161)